Kinetic measurements of one enzymatic reaction
Rattus norvegicus: N-acylneuraminate-9-phosphate synthase (EC 2.5.1.57).
  reverse direction; rate law Michaelis-Menten; pH 7.5, 37 °C; concentration(Mg2+) 0.0125 M, concentration(Phosphoenolpyruvate) 0.0083 M, Km(N-Acetyl-D-mannosamine 6-phosphate) 3.5e-05 M
Rattus norvegicus: N-acylneuraminate-9-phosphate synthase (EC 2.5.1.57). Source: Purification and characterization of N-acetylneuraminic acid-9-phosphate synthase from rat liver (PMID 11886839).
  reverse direction; tissue liver; cofactor Mg2+; rate law Michaelis-Menten; pH 7.5, 37 °C; concentration(N-Acetyl-D-mannosamine 6-phosphate) 0.0033 M, Km(Phosphoenolpyruvate) 0.000105 M, concentration(Mg2+) 0.0125 M

Reaction: Phosphate + N-Acetylneuraminate 9-phosphate <-> Phosphoenolpyruvate + H2O + N-Acetyl-D-mannosamine 6-phosphate (SABIO-RK)